Purine metabolism in Synechococcus sp. (strain WH7803)

Class: Purine metabolism

Member: Nucleoside diphosphate kinase, gene ndk (SynWH7803_2388), UniProt A5GPE9, EC 2.7.4.6
  dZDP + ATP = dZTP + ADP [RHEA:67644]
  a 2'-deoxyribonucleoside 5'-diphosphate + ATP = a 2'-deoxyribonucleoside 5'-triphosphate + ADP [RHEA:44640]
  a ribonucleoside 5'-diphosphate + ATP = a ribonucleoside 5'-triphosphate + ADP [RHEA:18113]
  Cofactors: Mg(2+)
  Location: Cytoplasm
  Evidence for the pathway: by similarity
